Sorl1 (MGI:MGI:1202296)
GO-CAM causal activity model. Organism: Mus musculus.

Annotated activities:
- Sorl1 has protein binding; input Lrp2 [physical interaction: PMID 19047013]
- Sorl1 has protein binding; input Lrp3 [physical interaction: PMID 19047013]
- Sorl1 has protein binding; input Lrp1 [physical interaction: PMID 19047013]
- Sorl1 has protein binding; input Lrp4 [physical interaction: PMID 19047013]
Other statements:
- Sorl1 (located in perinuclear region of cytoplasm) [sequence orthology: PMID 19047013]